Organism: Paracoccidioides brasiliensis
EC: 3.4.11.9
Specific function: Catalyzes the removal of a penultimate prolyl residue from the N-termini of peptides.
Domains: AMP_N (PF05195), Peptidase_M24 (PF00557)

Associated metabolites:
Prolyl; Tripeptide

Gene Ontology:
Molecular function: manganese ion binding; metalloaminopeptidase activity

References:
PMID 22046142

Protein: Probable Xaa-Pro aminopeptidase PEPP (gene PEPP, UniProt C1GD57, HMDBP14111); also called Aminoacylproline aminopeptidase, Prolidase